One subsystem of Staphylococcus aureus N315 (BioModels MODEL2007150001), a genome-scale metabolic model of Staphylococcus aureus: 3 reactions and 1 gene.
The model assigns no subsystems; reactions are grouped by the KEGG pathway of their KEGG reaction, so a group may be only a fragment of its pathway.

1. 6-Oxohexanoate:NADP oxidoreductase, EC 1.2.1.4, 1.2.1.63
   Adipate semialdehyde + NADP+ + H2O ⇌ Adipate + NADPH + H+  (cytosol)
   KEGG R05099

2. (3S)-3-hydroxyacyl-CoA hydro-lyase, EC 4.2.1.17
   5-Carboxy-2-pentenoyl-CoA + H2O ⇌ (3S)-3-Hydroxyadipyl-CoA  (cytosol)
   KEGG R06942

3. (S)-3-hydroxyacyl-CoA:NAD+ oxidoreductase, EC 1.1.1.35, 1.1.1.157
   (3S)-3-Hydroxyadipyl-CoA + NAD+ ⇌ 3-Oxoadipyl-CoA + NADH + H+  (cytosol)
   Genes: SA0224
   KEGG R06941

Subsystem: Caprolactam degradation